Ligand: NLGN3
Organism: Homo sapiens
Protein name: Neuroligin-3

Receptors in cell-cell communication lists:
1. NRXN1 (Neurexin-1): listed by Baccin 2019 (via LIANA), CellPhoneDB v5, CellTalkDB, Cellinker (via LIANA), ConnectomeDB2025, EMBRACE (via LIANA), LIANA consensus, LRdb, NicheNet v1, NicheNet v2, OmniPath ligrecextra, Ramilowski 2015, connectomeDB2020, iTALK; Signaling by Neuroligin; ligand-receptor; plasma membrane ligand; inferred from the human pair; literature supported; stimulation; PMID 29100073, 8576240, 9325340, 18923512
2. NRXN2 (Neurexin-2): listed by Baccin 2019 (via LIANA), CellPhoneDB v5, CellTalkDB, Cellinker (via LIANA), ConnectomeDB2025, EMBRACE (via LIANA), LIANA consensus, LRdb, NicheNet v1, NicheNet v2, OmniPath ligrecextra, Ramilowski 2015, connectomeDB2020, iTALK; Signaling by Neuroligin; ligand-receptor; plasma membrane ligand; inferred from the human pair; literature supported; stimulation; PMID 29100073, 8576240, 18923512
3. NRXN3 (Neurexin-3): listed by Baccin 2019 (via LIANA), CellPhoneDB v5, CellTalkDB, ConnectomeDB2025, EMBRACE (via LIANA), LIANA consensus, LRdb, NicheNet v1, NicheNet v2, OmniPath ligrecextra, Ramilowski 2015, connectomeDB2020, iTALK; Signaling by Neuroligin; ligand-receptor; plasma membrane ligand; inferred from the human pair; literature supported; stimulation; PMID 29100073, 8576240, 18923512
4. PTPRD (Receptor-type tyrosine-protein phosphatase delta): listed by CellPhoneDB v5, ConnectomeDB2025, OmniPath ligrecextra; Signaling by Neuroligin; ligand-receptor; inferred from the human pair; PMID 29100073, 34966732, 33758193
5. MDGA1 (MAM domain-containing glycosylphosphatidylinositol anchor protein 1): listed by Cellinker (via LIANA), NicheNet v2
6. CD2 (T-cell surface antigen CD2): listed by NicheNet v2
7. TGFBR1 (TGF-beta receptor type-1): listed by NicheNet v1; predicted